MNXR161842: Phospholipid: diacylglycerol acyltransferase (18:1(9Z)/16:0/16:1(9Z))

Reaction: 1-22:6(4Z,7Z,10Z,13Z,16Z,19Z)-2-lysophosphatidylcholine + Triacylglycerol (18:1(9Z)/16:0/16:1(9Z)) = Phosphatidylcholine(22:6(4Z,7Z,10Z,13Z,16Z,19Z)/16:1(9Z)) + 1,2-Diacyl-sn-glycerol (1-(9Z)-octadecenoyl,2-hexadecanoyl, 18:1(9Z)/16:0)
Not balanced or not checked.

The same reaction in each source database:
- BiGG PLDAGAT_OLE_PALM_HDE_PC_7_c (Phospholipid: diacylglycerol acyltransferase (18:1(9Z)/16:0/16:1(9Z))): 1-22:6(4Z,7Z,10Z,13Z,16Z,19Z)-2-lysophosphatidylcholine + Triacylglycerol (18:1(9Z)/16:0/16:1(9Z)) = 1,2-Diacyl-sn-glycerol (1-(9Z)-octadecenoyl,2-hexadecanoyl, 18:1(9Z)/16:0) + Phosphatidylcholine(22:6(4Z,7Z,10Z,13Z,16Z,19Z)/16:1(9Z))
